ATXN7L2 (Homo sapiens): relations recorded in Comparative Toxicogenomics Database
Pathway Commons computed the links between genes from records about chemicals. Many just mean that two genes share a chemical or a treatment in the cited papers.

ATXN7L2 is affected by CGP 52608 [PMID 28238834]; FR900359 [PMID 37730182]; N(alpha)-methyl-L-tryptophan [PMID 31054353]; Resveratrol [PMID 23557933]; acrylamide [PMID 32763439]; aflatoxin B1 [PMID 27153756, 30157460]; atrazine [PMID 22378314, 25929836]; benzo[a]pyrene [PMID 27901495, 30157460]; benzo[e]pyrene [PMID 30157460]; calcitriol [PMID 21592394]; cylindrospermopsin [PMID 24921660]; methapyrilene [PMID 30157460]; testosterone [PMID 21592394]; trichostatin A [PMID 28542535]; valproic acid [PMID 25979313, 29154799].
ATXN7L2 is in a complex with RORA.